CD1B (CD1b molecule)
Signalling relations curated in SPIKE. Organism: Homo sapiens.

- Interacts with: B2M (Y2H) [PMID 12118248, 17145710]